Reaction: UDP + Keratan sulfate I biosynthesis, precursor 24 = UDP-alpha-D-galactose + Keratan sulfate I biosynthesis, precursor 23
Not balanced or not checked.
Compounds:
- UDP (MNXM1102128; chebi:58223), C9H11N2O12P2, charge -3, SMILES O=C1C=CN([C@@H]2O[C@H](COP(=O)([O-])OP(=O)([O-])[O-])[C@@H](O)[C@H]2O)C(=O)N1
- Keratan sulfate I biosynthesis, precursor 24 (MNXM11961; biggM:ksi_pre24)
- UDP-alpha-D-galactose (MNXM1104754; chebi:66914), C15H22N2O17P2, charge -2, SMILES O=C1C=CN([C@@H]2O[C@H](COP(=O)([O-])OP(=O)([O-])O[C@H]3O[C@H](CO)[C@H](O)[C@H](O)[C@H]3O)[C@@H](O)[C@H]2O)C(=O)N1
- Keratan sulfate I biosynthesis, precursor 23 (MNXM11960; biggM:ksi_pre23)

The same reaction in each source database:
- BiGG: H+ + Keratan sulfate I biosynthesis, precursor 24 + UDP C9H11N2O12P2 = UDPgalactose + Keratan sulfate I biosynthesis, precursor 23

Names: Beta-N-acetylglucosaminylglycopeptide beta-1,4-galactosyltransferase, Golgi

Source identifiers: BiGG G14T13g
MetaNetX MNXR99805
